Type: synthetic organic

Targets:
1. CB1 receptor [CNR1] (agonist, full agonist; pKi 8.3-9.2; human; PMID 7565624, 8819477, 10188977)
2. CB2 receptor [CNR2] (agonist, full agonist; pKi 8.6-9.2; human; PMID 7565624, 8819477, 10188977)
3. GPR55 [GPR55] (agonist; pEC50 8.3; human; PMID 17876302, 16318877)

Ligand: CP55940